Pathway: gluconeogenesis
Organism: Pyrobaculum aerophilum (strain ATCC 51768 / DSM 7523 / JCM 9630 / CIP 104966 / NBRC 100827 / IM2)

Class: Carbohydrate biosynthesis

Member: Triosephosphate isomerase, gene tpiA (PAE1501), UniProt Q8ZX28, EC 5.3.1.1
  D-glyceraldehyde 3-phosphate = dihydroxyacetone phosphate [RHEA:18585]
  Location: Cytoplasm
  Evidence for the pathway: by sequence model
